Reaction: NADH + H(+) + dimethyl disulfide = 2 methanethiol + NAD(+)
Mass and charge balanced.
Compounds:
- NADH (MNXM10; chebi:57945), C21H27N7O14P2, charge -2, SMILES NC(=O)C1=CN([C@@H]2O[C@H](COP(=O)([O-])OP(=O)([O-])OC[C@H]3O[C@@H](N4C=NC5=C4N=CN=C5N)[C@H](O)[C@@H]3O)[C@@H](O)[C@H]2O)C=CC1
- H(+) (MNXM1; mnx:PROTON), H, charge 1, SMILES [H+]
- dimethyl disulfide (MNXM6252; chebi:4608), C2H6S2, charge 0, SMILES CSSC
- methanethiol (MNXM652; chebi:16007), CH4S, charge 0, SMILES [H]SC([H])([H])[H]
- NAD(+) (MNXM8; chebi:57540), C21H26N7O14P2, charge -1, SMILES NC(=O)C1=CC=C[N+]([C@@H]2O[C@H](COP(=O)([O-])OP(=O)([O-])OC[C@H]3O[C@@H](N4C=NC5=C4N=CN=C5N)[C@H](O)[C@@H]3O)[C@@H](O)[C@H]2O)=C1

The same reaction in each source database:
- KEGG: 2 Methanethiol + NAD+ <=> Dimethyl disulfide + NADH + H+
- MetaCyc: 2 methanethiol + NAD+ <= dimethyl disulfide + NADH + H+
- Rhea: 2 methanethiol + NAD(+) = dimethyl disulfide + NADH + H(+)

Names: methanethiol:NAD+ oxidoreductase (dimethyl disulfide-forming); dissimilatory dimethyldisulfide reductase
EC numbers: 1.8.1.21 (dissimilatory dimethyldisulfide reductase)
Source identifiers: KEGG R12457, MetaCyc RXN-20086, Rhea 59056
MetaNetX MNXR171242
